Caption: Figure.
Paper: A role for peroxiredoxins in H2O2- and MEKK-dependent activation of the p38 signaling pathway. Ana G. Barata, et al. Redox Biol. 2020 Jan;28:101340. PMC6807362, GA1
Pathway figure: Role for peroxiredoxins in H2O2- and MEKK-dependent activation of the p38 signaling pathway
